LAQ824
Homo sapiens, Comparative Toxicogenomics Database, MeSH C477361

LAQ824 results in increased expression of protein:
- H2AX, SOD2, TXNIP (PMID 18852132)
- CDKN1A (PMID 17237267)
- TNFRSF10B (PMID 17909059)

LAQ824 results in increased expression of mRNA:
- CDKN1A, TAGLN (PMID 17237267)

LAQ824 affects the localization of protein:
- H1-2 (PMID 18852132)

LAQ824 results in decreased expression of protein:
- RAD50 (PMID 18852132)

LAQ824 results in increased acetylation of promoter:
- RARB (PMID 17237267)

LAQ824 results in decreased activity of protein:
- XRCC6 (PMID 18852132)

Interactions in context:
- [LAQ824 co-treated with fludarabine] results in increased expression of ACTB mRNA (PMID 18852132)
- [LAQ824 co-treated with fludarabine] affects the localization of AIFM1 protein (PMID 18852132)
- [LAQ824 co-treated with Roscovitine] affects the localization of AIFM1 protein (PMID 16275999)
- BAK1 protein affects the susceptibility to [LAQ824 co-treated with fludarabine] (PMID 18852132)
- [LAQ824 co-treated with fludarabine] results in increased activity of BAK1 protein (PMID 18852132)
- [LAQ824 co-treated with Roscovitine] affects the folding of BAX protein (PMID 16275999)
- [LAQ824 co-treated with fludarabine] results in increased activity of BID protein (PMID 18852132)
- [LAQ824 co-treated with fludarabine] results in decreased expression of BRCA1 mRNA (PMID 18852132)
- CASP2 protein affects the susceptibility to [LAQ824 co-treated with fludarabine] (PMID 18852132)
- [LAQ824 co-treated with fludarabine] results in increased activity of CASP2 protein (PMID 18852132)
- [LAQ824 co-treated with fludarabine] results in increased cleavage of CASP2 protein (PMID 18852132)
- LAQ824 results in increased cleavage of and results in increased activity of CASP2 protein (PMID 18852132)
- SOD2 protein affects the reaction [[LAQ824 co-treated with fludarabine] results in increased cleavage of and results in increased activity of CASP2 protein] (PMID 18852132)
- [LAQ824 co-treated with fludarabine] results in increased activity of CASP3 protein (PMID 18852132)
- [LAQ824 co-treated with fludarabine] results in increased activity of CASP7 protein (PMID 18852132)
- [LAQ824 co-treated with fludarabine] results in increased activity of CASP8 protein (PMID 18852132)
- [LAQ824 co-treated with fludarabine] results in increased activity of CASP9 protein (PMID 18852132)
- [LAQ824 co-treated with Isotretinoin] results in increased expression of CDKN1A mRNA (PMID 17237267)
- [LAQ824 co-treated with Isotretinoin] results in increased expression of CDKN1A protein (PMID 17237267)
- [LAQ824 co-treated with Roscovitine] results in decreased expression of CDKN1A protein (PMID 16275999)
- [LAQ824 co-treated with fludarabine] results in decreased expression of CHEK1 mRNA (PMID 18852132)
- [LAQ824 co-treated with fludarabine] affects the localization of CYCS protein (PMID 18852132)
- [LAQ824 co-treated with Roscovitine] affects the localization of CYCS protein (PMID 16275999)
- [LAQ824 co-treated with fludarabine] affects the localization of DIABLO protein (PMID 18852132)
- [LAQ824 co-treated with Roscovitine] affects the localization of DIABLO protein (PMID 16275999)
- [LAQ824 co-treated with fludarabine] results in decreased expression of EXO1 mRNA (PMID 18852132)
- [LAQ824 co-treated with fludarabine] results in decreased expression of FEN1 mRNA (PMID 18852132)
- H1-2 protein affects the susceptibility to LAQ824 (PMID 18852132)
- [LAQ824 co-treated with fludarabine] affects the localization of H1-2 protein (PMID 18852132)
- Acetylcysteine inhibits the reaction [[fludarabine co-treated with LAQ824] results in increased expression of H2AX protein] (PMID 18852132)
- Acetylcysteine inhibits the reaction [LAQ824 results in increased expression of H2AX protein] (PMID 18852132)
- [fludarabine co-treated with LAQ824] results in increased expression of H2AX protein (PMID 18852132)
- manganese(III)-tetrakis(4-benzoic acid)porphyrin inhibits the reaction [[fludarabine co-treated with LAQ824] results in increased expression of H2AX protein] (PMID 18852132)
- manganese(III)-tetrakis(4-benzoic acid)porphyrin inhibits the reaction [LAQ824 results in increased expression of H2AX protein] (PMID 18852132)
- [LAQ824 co-treated with fludarabine] results in decreased expression of LIG1 mRNA (PMID 18852132)
- [LAQ824 co-treated with Roscovitine] results in decreased expression of MCL1 protein (PMID 16275999)
- [LAQ824 co-treated with fludarabine] results in decreased expression of NBN mRNA (PMID 18852132)
- [LAQ824 co-treated with fludarabine] results in decreased expression of PNKP mRNA (PMID 18852132)
- [LAQ824 co-treated with fludarabine] results in decreased expression of RAD50 protein (PMID 18852132)
- [LAQ824 co-treated with fludarabine] results in decreased expression of RAD51 mRNA (PMID 18852132)
- [LAQ824 co-treated with Isotretinoin] results in increased acetylation of RARB promoter (PMID 17237267)
- [LAQ824 co-treated with Isotretinoin] results in increased expression of RARB mRNA (PMID 17237267)
- [LAQ824 co-treated with fludarabine] results in increased expression of SOD2 protein (PMID 18852132)
- SOD2 protein inhibits the reaction [LAQ824 results in increased abundance of Reactive Oxygen Species] (PMID 18852132)
- SOD2 protein results in decreased susceptibility to [LAQ824 co-treated with fludarabine] (PMID 18852132)
- [LAQ824 co-treated with Isotretinoin] results in increased expression of TAGLN mRNA (PMID 17237267)
- [LAQ824 co-treated with fludarabine] results in increased expression of TXNIP protein (PMID 18852132)
- [LAQ824 co-treated with fludarabine] results in decreased expression of UNG mRNA (PMID 18852132)
- [LAQ824 co-treated with Roscovitine] results in decreased expression of XIAP mRNA (PMID 16275999)
- [LAQ824 co-treated with Roscovitine] results in decreased expression of XIAP protein (PMID 16275999)
- [LAQ824 co-treated with fludarabine] results in decreased expression of XPA mRNA (PMID 18852132)
- [LAQ824 co-treated with fludarabine] results in decreased expression of XRCC2 mRNA (PMID 18852132)
- [LAQ824 co-treated with fludarabine] results in decreased expression of XRCC5 protein (PMID 18852132)
- LAQ824 results in decreased expression of and results in decreased activity of XRCC5 protein (PMID 18852132)
- [LAQ824 co-treated with fludarabine] results in decreased activity of XRCC6 protein (PMID 18852132)
- [LAQ824 co-treated with fludarabine] results in increased acetylation of XRCC6 protein (PMID 18852132)

Effects on cell and tissue processes:
- Acetylcysteine inhibits the reaction [Isotretinoin promotes the reaction [LAQ824 results in increased apoptotic process]], in Skin, Cell Line, Tumor (PMID 17237267)
- [benzyloxycarbonylleucyl-leucyl-leucine aldehyde co-treated with LAQ824] results in increased apoptotic process, in Neuroglia, Cell Line, Tumor (PMID 18445700)
- [Isotretinoin co-treated with LAQ824] results in increased apoptotic process (PMID 17237267)
- Isotretinoin promotes the reaction [LAQ824 results in increased apoptotic process], in Skin, Cell Line, Tumor (PMID 17237267)
- LAQ824 results in increased apoptotic process, in Skin, Cell Line, Tumor (PMID 17237267)
- [LAQ824 results in increased apoptotic process] which results in increased expression of CDKN1A, in Skin, Cell Line, Tumor (PMID 17237267)
- LAQ824 results in decreased cell cycle, in Skin, Cell Line, Tumor (PMID 17237267)
- [LAQ824 results in decreased cell cycle] which results in increased expression of CDKN1A, in Skin, Cell Line, Tumor (PMID 17237267)
- Isotretinoin promotes the reaction [LAQ824 results in decreased cell population proliferation], in Skin, Cell Line, Tumor (PMID 17237267)
- LAQ824 results in decreased cell population proliferation, in Skin, Cell Line, Tumor (PMID 17237267)
- Isotretinoin promotes the reaction [LAQ824 results in increased response to oxidative stress], in Skin, Cell Line, Tumor (PMID 17237267)
- LAQ824 results in increased response to oxidative stress, in Skin, Cell Line, Tumor (PMID 17237267)
- [LAQ824 results in increased response to oxidative stress] which results in increased expression of TAGLN, in Skin, Cell Line, Tumor (PMID 17237267)
